MNXR200911: reaction in the MetaNetX namespace

Reaction: a 1-acyl-sn-glycero-3-phospholipid (MNXM1133663) + a fatty acid (MNXM1371144) = a glycerophospholipid (MNXM742070) + H2O (WATER)
Not balanced or not checked.
Compounds:
- a 1-acyl-sn-glycero-3-phospholipid (MNXM1133663; chebi:169977), C4H6O7P*2, charge -1, SMILES [*]OP(=O)([O-])OC[C@H](O)COC([*])=O
- a fatty acid (MNXM1371144; chebi:28868), CO2*, charge -1, SMILES [*]C(=O)[O-]
- a glycerophospholipid (MNXM742070; chebi:136912), C5H5O8P*3, charge -1, SMILES [*]OP(=O)([O-])OC[C@@H](COC([*])=O)OC([*])=O
- H2O (WATER; mnx:WATER), H2O, charge 0, SMILES [H]O[H]

The same reaction in each source database:
- Rhea 67420: a glycerophospholipid + H2O = a 1-acyl-sn-glycero-3-phospholipid + a fatty acid + H(+)
